CDSN (Homo sapiens): relations recorded in Comparative Toxicogenomics Database
This database curates links between chemicals and genes. Its gene-to-gene pairs are inferred by rule, often only because both genes are linked to the same chemical, so the cited papers may not show a direct effect.

CDSN has its expression controlled by PPARA [PMID 19710929].
CDSN is affected by Aflatoxin B2 alpha [PMID 30157460]; Arsenic [PMID 32525701]; CGP 52608 [PMID 28238834]; Lactic Acid [PMID 30851411]; Resveratrol [PMID 23557933]; amphotericin B [PMID 28534445]; bisphenol A [PMID 31601247]; cisplatin [PMID 27392435]; fulvestrant [PMID 31601247]; hydroquinone [PMID 31256213]; ibuprofen [PMID 17070997]; paracetamol [PMID 26690555]; pirinixic acid [PMID 19710929]; rofecoxib [PMID 17070997].
CDSN is in a complex with RORA.